Lipoprotein biosynthesis (N-acyl transfer) in Bradyrhizobium diazoefficiens (strain JCM 10833 / BCRC 13528 / IAM 13628 / NBRC 14792 / USDA 110)

Class: Protein modification

Member: Apolipoprotein N-acyltransferase, gene lnt (bll0791), UniProt Q89WA1, EC 2.3.1.269
  N-terminal S-1,2-diacyl-sn-glyceryl-L-cysteinyl-[lipoprotein] + a glycerophospholipid = N-acyl-S-1,2-diacyl-sn-glyceryl-L-cysteinyl-[lipoprotein] + a 2-acyl-sn-glycero-3-phospholipid + H(+) [RHEA:48228]
  Location: Cell inner membrane; Multi-pass membrane protein
  Function: Catalyzes the phospholipid dependent N-acylation of the N-terminal cysteine of apolipoprotein, the last step in lipoprotein maturation.
  Evidence for the pathway: by sequence model
